Increase, Reactive oxygen species leads to Increased, DNA damage and mutation
Key event relationship 1965, AOP-Wiki
Upstream event: Increase, Reactive oxygen species
Downstream event: Increased, DNA damage and mutation

Part of:
- Frustrated phagocytosis-induced lung cancer (AOP 303)
- Frustrated phagocytosis leads to malignant mesothelioma (AOP 409)